MNXR101642: Mannosyl-oligosaccharide 1,2-alpha-mannosidase, Golgi apparatus

Reaction: D-mannose + (alpha-D-mannosyl)5-beta-D-mannosyl-diacetylchitobiosyl-L-asparagine (protein) = (alpha-D-mannosyl)6-beta-D-mannosyl-diacetylchitobiosyl-L-asparagine (protein) + H2O
Not balanced or not checked.
Compounds:
- D-mannose (MNXM1364107; chebi:4208), C6H12O6, charge 0, SMILES OC[C@H]1OC(O)[C@@H](O)[C@@H](O)[C@@H]1O
- (alpha-D-mannosyl)5-beta-D-mannosyl-diacetylchitobiosyl-L-asparagine (protein) (MNXM6536; biggM:m5masnB1)
- (alpha-D-mannosyl)6-beta-D-mannosyl-diacetylchitobiosyl-L-asparagine (protein) (MNXM6538; biggM:m6masnB2)
- H2O (WATER; mnx:WATER), H2O, charge 0, SMILES [H]O[H]

The same reaction in each source database:
- BiGG MM6B1bg (Mannosyl-oligosaccharide 1,2-alpha-mannosidase, Golgi apparatus): (alpha-D-mannosyl)5-beta-D-mannosyl-diacetylchitobiosyl-L-asparagine (protein) + D-Mannose = H2O H2O + (alpha-D-mannosyl)6-beta-D-mannosyl-diacetylchitobiosyl-L-asparagine (protein)
